uba1 (ZFIN:ZDB-GENE-040426-2009)
GO-CAM causal activity model. Organism: Danio rerio.

Annotated activities:
- uba1 acts causally upstream of or within axonogenesis [PMID 24590288]